Reaction: H2O + t-Butyloxycarbonyl-Ile-Glu-Gly-Arg-4-methylcoumarin-7-ylamide <-> t-Butyloxycarbonyl-Ile-Glu-Gly-Arg + 7-Amino-4-methylcoumarin (SABIO-RK)

Dermatophagoides pteronyssinus: Serine endopeptidases (EC 3.4.21).
  H2O + t-Butyloxycarbonyl-Ile-Glu-Gly-Arg-4-methylcoumarin-7-ylamide => t-Butyloxycarbonyl-Ile-Glu-Gly-Arg + 7-Amino-4-methylcoumarin; recombinant; pH 8.5, 37 °C; kcat 17.3 ± 0.2 s^-1, Km(t-Butyloxycarbonyl-Ile-Glu-Gly-Arg-4-methylcoumarin-7-ylamide) 2.7e-05 ± 1e-06 M, concentration(unknown compound) 3.25e-10 M, concentration(t-Butyloxycarbonyl-Ile-Glu-Gly-Arg-4-methylcoumarin-7-ylamide) 0 to 0.0003 M, kcat/Km(t-Butyloxycarbonyl-Ile-Glu-Gly-Arg-4-methylcoumarin-7-ylamide) 6.4e-05 ± 3e-06 M^-1 s^-1
Homo sapiens: coagulation factor Xa (EC 3.4.21.6), SERPINA5 (P05154), F10 (P00742). Source: Mechanism of inhibition of activated protein C by protein C inhibitor (PMID 6323392).
  H2O + t-Butyloxycarbonyl-Ile-Glu-Gly-Arg-4-methylcoumarin-7-ylamide => 7-Amino-4-methylcoumarin + t-Butyloxycarbonyl-Ile-Glu-Gly-Arg; tissue plasma; inhibited by Protein C inhibitor; rate law Inhibition; pH 8, 37 °C; concentration(t-Butyloxycarbonyl-Ile-Glu-Gly-Arg-4-methylcoumarin-7-ylamide) 0.0001 M, Ki(Protein C inhibitor) 3.1e-07 M, concentration(Protein C inhibitor) 4.2e-08 to 7.8e-07 M, concentration(unknown compound) 4e-08 M
Homo sapiens: coagulation factor Xa (EC 3.4.21.6), SERPINA5 (Q9N2I2), F10 (P00742). Source: Bovine plasma protein C inhibitor with structural and functional homologous properties to human plasma protein C inhibitor (PMID 2160449).
  H2O + t-Butyloxycarbonyl-Ile-Glu-Gly-Arg-4-methylcoumarin-7-ylamide => t-Butyloxycarbonyl-Ile-Glu-Gly-Arg + 7-Amino-4-methylcoumarin; tissue plasma; inhibited by Protein C inhibitor; rate law Inhibition; pH 8, 37 °C; Ki(Protein C inhibitor) 3e-07 M, concentration(unknown compound) 2.5e-08 M, concentration(t-Butyloxycarbonyl-Ile-Glu-Gly-Arg-4-methylcoumarin-7-ylamide) 0.0001 M, concentration(Protein C inhibitor) 1e-08 to 5e-07 M